Autophagy regulation
Role and regulation of autophagy in cancer. Ning Chen, et al. Biochim Biophys Acta. ;1793(9):1516-1523. PMC3155287, F1

Autophagy regulation. Growth factor signaling activates the PI3K/AKT/mTOR axis resulting in autophagy inhibition. Consequently, G-protein coupled receptor (GPCR) antagonists inhibiting growth factor receptors, lithium and carbamazepine negatively regulating class I PI3K, perifostine and AKT/PKB signaling inhibitor-2 (API-2) downregulating AKT activation, and rapamycin, RAD001 and CCI-779 inhibiting mTOR play pivotal roles in autophagy upregulation. In contrast, class III PI3K activates autophagy, and thus class III PI3K inhibitors such as 3-MA, wortmannin, LY294002 or PX-866 suppress autophagy. At least two pathways are responsible for autophagy activation in response to starvation and ER stress: one mediated by AMPK and CaMKK, and the other involving p53 and damage-regulated autophagy modulator (DRAM) activation. In this complex regulatory network, Ras exhibits dual function as both an autophagy inhibitor (via class I PI3K activation) and an autophagy activator (via the RAF1/MEK1/2/ERK1/2 pathway).

Text mining of the figure suggests these Homo sapiens genes: RAF1, PTEN, TSC2, TSC1, RHEB, MTOR, MLST8
